beta-D-Glc-(1->6)-[beta-D-GlcA-(1->4)]-alpha-D-Gal-(1->6)-alpha-D-Man-(1->2)-alpha-D-Man-(1->3)-alpha-D-GalNAc-PP-Und (cpd47320) in ModelSEED biochemistry

formula C93H150NO38P2, charge -3, mass 1952.139; SMILES CC(=O)N[C@H]1[C@@H](OP(=O)([O-])OP(=O)([O-])OC/C=C(/C)CC/C=C(/C)CC/C=C(/C)CC/C=C(/C)CC/C=C(/C)CC/C=C(/C)CC/C=C(/C)CC/C=C(/C)CC/C=C(\C)CC/C=C(\C)CCC=C(C)C)O[C@H](CO)[C@H](O)[C@@H]1O[C@H]1O[C@H](CO)[C@@H](O)[C@H](O)[C@@H]1O[C@H]1O[C@H](CO[C@H]2O[C@H](CO[C@@H]3O[C@H](CO)[C@@H](O)[C@H](O)[C@H]3O)[C@H](O[C@@H]3O[C@H](C(=O)[O-])[C@@H](O)[C@H](O)[C@H]3O)[C@H](O)[C@H]2O)[C@@H](O)[C@H](O)[C@@H]1O; InChIKey NHUYODOGCFUVQL-AAXGFVMISA-K

Synonyms: beta-D-glucopyranosyl-(1->6)-[beta-D-glucuronosyl-(1->4)]-alpha-D-galactopyranosyl-(1->6)-alpha-D-mannopyranosyl-(1->3)-alpha-D-mannopyranosyl-(1->3)-N-acetyl-alpha-D-galactosaminyldiphospho-ditrans,octacis-undecaprenol

MetaCyc CPD-24156

Formed in:
- H+ [outside] + beta-D-Glc-(1->6)-[beta-D-GlcA-(1->4)]-alpha-D-Gal-(1->6)-alpha-D-Man-(1->2)-alpha-D-Man-(1->3)-alpha-D-GalNAc-PP-Und [inside] <=> H+ [inside] + beta-D-Glc-(1->6)-[beta-D-GlcA-(1->4)]-alpha-D-Gal-(1->6)-alpha-D-Man-(1->2)-alpha-D-Man-(1->3)-alpha-D-GalNAc-PP-Und [outside] (rxn59313)
- UDP-glucose + beta-D-GlcA-(1->4)-alpha-D-Gal-(1->6)-alpha-D-Man-(1->2)-alpha-D-Man-(1->3)-alpha-D-GalNAc-PP-Und <=> UDP + H+ + beta-D-Glc-(1->6)-[beta-D-GlcA-(1->4)]-alpha-D-Gal-(1->6)-alpha-D-Man-(1->2)-alpha-D-Man-(1->3)-alpha-D-GalNAc-PP-Und (rxn59842)
Consumed in:
- 2 beta-D-Glc-(1->6)-[beta-D-GlcA-(1->4)]-alpha-D-Gal-(1->6)-alpha-D-Man-(1->2)-alpha-D-Man-(1->3)-alpha-D-GalNAc-PP-Und <=> H+ + Bactoprenyl diphosphate + Escherichia coli serotype O:169 O antigen (rxn58405)